Published model iRS1563: Tryptophan metabolism
Organism: Zea mays
21 reactions and 29 genes.
The model file names no subsystems; reactions are grouped by the subsystem or pathway that their identifiers have in BiGG, VMH, KEGG or MetaCyc, so a group may be only a fragment of its pathway.

1. L-Tryptophan decarboxy-lyase (R00685_c)
   L-Tryptophan ⇌ CO2 + Tryptamine  (cytoplasm)

2. Tryptamine:oxygen oxidoreductase(deaminating) (R02173_c)
   H2O + Oxygen + Tryptamine → NH3 + H2O2 + Indole-3-acetaldehyde  (cytoplasm)
   Genes: LOC103641146 [GRMZM2G368902]

3. indole-3-acetaldehyde:oxygen oxidoreductase (R02681_c)
   H2O + Oxygen + Indole-3-acetaldehyde → H2O2 + H+ + Indole-3-acetate  (cytoplasm)
   Genes: LOC100273383 [GRMZM2G025832]

4. rxn02223 (R03097_c)
   Oxygen + Indole-3-acetate ⇌ 2-Formaminobenzoylacetate  (cytoplasm)
   Genes: LOC103637673 [GRMZM2G007939] and LOC100502394 [GRMZM2G035749] and LOC100502394 [GRMZM2G035749]

5. R08609 (R08609_c)
   H+ + Indole ⇌ Indole-3-acetate  (cytoplasm)
   Genes: LOC541990 [GRMZM2G146246] or LOC541990 [GRMZM2G146246] or LOC100216831 [GRMZM2G042040] or LOC541990 [GRMZM2G146246] or LOC103650740 [GRMZM2G052625] or LOC542587 [GRMZM2G028556] or LOC103650740 [GRMZM2G052625] or LOC542587 [GRMZM2G028556] or LOC541990 [GRMZM2G146246] or LOC541990 [GRMZM2G146246] or LOC541828 [GRMZM2G096153] or LOC541991 [GRMZM2G129357]

6. tryptamine,NADPH:oxygen oxidoreductase (N-hydroxylating) (R08604_c)
   NADPH + Oxygen + Tryptamine ⇌ H2O + NADP+ + N-Hydroxyl-tryptamine  (cytoplasm)

7. L-Kynurenine hydrolase (R00987_c)
   H2O + L-Kynurenine ⇌ L-Alanine + H+ + Anthranilate  (cytoplasm)
   Genes: LOC103649047 [GRMZM2G018046] or LOC103649047 [GRMZM2G018046] or LOC103649047 [GRMZM2G018046] or LOC103649047 [GRMZM2G018046] or LOC103649047 [GRMZM2G018046]

8. 2-oxoadipate dehydrogenase complex (R01933_c)
   NAD+ + CoA + 2-Oxoadipate → NADH + CO2 + Glutaryl-CoA  (cytoplasm)
   Genes: GRMZM2G145805

9. Hydorogen-peroxide:hydrogen-peroxide oxidoreductase (R02670_c)
   2 Oxygen + 2 3-Hydroxyanthranilate → 2 H2O2 + Cinnavalininate  (cytoplasm)

10. 3-Hydroxyanthranilate O-methyltransferase (R02671_c)
   3-Hydroxyanthranilate + Activated methyl group → 3-Methoxyanthranilate  (cytoplasm)
   Genes: LOC103647433 [GRMZM2G159125] and LOC100501678 [GRMZM2G133943] and LOC103630236 [GRMZM2G066485] and LOC100280155 [GRMZM2G061969] and LOC100501678 [GRMZM2G133943] and LOC100501678 [GRMZM2G133943] and LOC100280155 [GRMZM2G061969]

11. 5-Hydroxy-L-tryptophan decarboxy-lyase (R02701_c)
   5-Hydroxy-L-tryptophan ⇌ CO2 + Serotonin  (cytoplasm)

12. serotonin O-methyltransferase (R02912_c)
   5-Methyltetrahydrofolate + Serotonin → Tetrahydrofolate + 5-Methoxytryptamine  (cytoplasm)
   Genes: GRMZM2G042269

13. rxn02781 (R03955_c)
   2 H+ + Xanthurenic acid → 8-Methoxykynurenate  (cytoplasm)
   Genes: LOC100285695 [GRMZM2G043776]

14. Thioglucoside glucohydrolase (R04094_c)
   H2O + Glucobrassicin → D-Glucose + Sulfate + H+ + Sulfur + 3-Indoleacetonitrile  (cytoplasm)
   Genes: LOC100381818 [GRMZM2G145595] or LOC100383599 [GRMZM2G152958] or LOC100280624 [GRMZM2G079538] or LOC100280624 [GRMZM2G079538]

15. 3-Indoleacetonitrile aminohydrolase (R03093_c)
   2 H2O + 3-Indoleacetonitrile → NH3 + Indole-3-acetate  (cytoplasm)
   Genes: LOC100192922 [GRMZM2G087146]

16. 3-Indoleacetaldoxime hydro-lyase (R04093_c)
   Indole-3-acetaldehyde oxime ⇌ H2O + 3-Indoleacetonitrile  (cytoplasm)
   Genes: LOC100273383 [GRMZM2G025832]

17. rxn02913 (R04172_c)
   3-Hydroxy-L-kynurenine → CO2 + 3-Hydroxykynurenamine  (cytoplasm)
   Genes: LOC100284704 [GRMZM2G102404] and LOC100280755 [GRMZM2G037379]

18. 5-Hydroxyindoleacetaldehyde:NAD+ oxidoreductase (R04903_c)
   H2O + NAD+ + 5-Hydroxyindoleacetaldehyde → NADH + 2 H+ + 5-Hydroxyindoleacetate  (cytoplasm)

19. rxn03357 (R04906_c)
   7 H+ + 6 5-Hydroxyindoleacetate ⇌ 5 5-Hydroxyindoleacetylglycine  (cytoplasm)
   Genes: LOC100283867 [GRMZM2G029856] or LOC100283867 [GRMZM2G029856]

20. rxn03361 (R04910_c)
   NADPH + H+ + 5-(3'-Carboxy-3'-oxopropenyl)-4,6-dihydroxypicolinate → NADP+ + 5-(3'-Carboxy-3'-oxopropyl)-4,6-dihydroxypicolinate  (cytoplasm)
   Genes: LOC100284704 [GRMZM2G102404] and LOC100280755 [GRMZM2G037379]

21. L-tryptophan,NADPH:oxygen oxidoreductase (N-hydroxylating, decarboxylating) (R08160_c)
   NADPH + Oxygen + L-Tryptophan ⇌ H2O + NADP+ + CO2 + H+ + Indole-3-acetaldehyde oxime  (cytoplasm)
   Genes: LOC100191997 [GRMZM2G048522] and LOC100382272 [GRMZM2G055320] and LOC100382272 [GRMZM2G055320] and LOC100191850 [GRMZM2G122787] and LOC103653944 [GRMZM2G054013] and LOC100191850 [GRMZM2G122787]

Genes: LOC103649047, GRMZM2G145805, LOC103641146, LOC103647433, LOC100501678, LOC103630236, LOC100280155, LOC100273383, GRMZM2G042269, LOC100192922, LOC103637673, LOC100502394, LOC100285695, LOC100381818, LOC100383599, LOC100280624, LOC100284704, LOC100280755, LOC100283867, LOC100191997, LOC100382272, LOC100191850, LOC103653944, LOC541990, LOC100216831, LOC103650740, LOC542587, LOC541828, LOC541991